Pathway figure: An overview of ODE exposure induced mitochondrial dysfunction in microglia and BSCs
Paper: Organic dust induced mitochondrial dysfunction could be targeted via cGAS-STING or cytoplasmic NOX-2 inhibition using microglial cells and brain slice culture models. Nyzil Massey, et al. Cell Tissue Res. ;384(2):465-486. PMC8154696, F10
Automatic matches of the figure's words to Homo sapiens gene names (unchecked): IRF3, MFN1, MFN2, TNF, TLR9, PINK1, TFAM, CGAS
Automatic matches of the figure's words to Mus musculus gene names (unchecked): Irf3, Iba1, Mfn1, Mfn2, Tnf, Tlr9, Pink1, Tfam, Cgas

Caption: Mitochondria is a vital organelle of the cell involved in the maintenance and survival of the cell. Thus, ODE induced mitochondrial damage can have different consequences simultaneously. 1) Cytochrome c is a respiratory chain protein loosely associated with the inner membrane of mitochondria. ODE exposure induced mitochondrial damage will result in the release of Cytochrome c into the cellular cytosol and initiation of apoptotic changes inside the cell through activation of Caspase 3 and Caspase 9. 2) Mitochondrial fusion (MFN1/2 mediated) is a form of stress response and is a mechanism for coping with the altered cellular homeostasis. 3) TFAM is a mitochondrial DNA binding protein that aids in the transcription of the mitochondria genome. Damage to mitochondria renders TFAM and mt-DNA vulnerable for release into the cellular cytosol. When in the cytosol, mt-DNA can potentiate an inflammation response through TLR9-NFκB signaling resulting in pro-inflammatory cytokine release or mt-DNA can be sensed by cGAS-STING pathway, ultimately leading to IFN-β production. 4) PINK1 mediated mitophagy is a response often seen in damaged or stressed mitochondria to contain the inflammation. During mitophagy, mitochondria undergo selective degradation to maintain cellular homeostasis. 5) Finally, by targeting mitochondria and preventing it from experiencing damage or stress can help alleviate the inflammation. Use of MA (C2 or C11) reduced mitochondrial fusion, prevented mt-DNA release, downregulated pro-inflammatory cytokines as well as prevented microglial activation and cellular apoptosis. Selective STING DsiRNA knockdown also helped in reducing microglial activation. Both MA (C2 or C211) and STING knockdown downregulated the ODE induced inflammatory and apoptotic markers and promoted the resolution of inflammation.
